Pathway figure: Scheme illustrating the functional role of TARDBP in late stages of the HIV-1 life cycle
Paper: TARDBP as a regulator of HIV-1 assembly and infection: a review of targeting the viral capsid precursor Pr55Gag and limiting viral core entry. Romina Cabrera-Rodríguez, et al. Cell Commun Signal. 2026;24(NA). PMC13154899, F1
Automatic matches of the figure's words to Homo sapiens gene names (unchecked): TARDBP, HDAC6, AN

Caption: Scheme illustrating the functional role of TARDBP in late stages of the HIV-1 life cycle. A The increase in TARDBP activity enhances the action of the autophagic HDAC6 enzyme (i.e., by first stabilizing the HDAC6 mRNA levels that lead to an increase of the antiviral HDAC6 enzyme), which targets HIV-1 Pr55Gag for autophagic degradation together with the viral Vif protein. These HDAC6-mediated degradation could occur either in an antiviral HDAC6/A3G complex manner (i.e., protecting A3G from Vif proteasomal clearance) or by free HDAC6 [57, 86]. The scheme shows that the transcription and translation of the integrated HIV-1 genome generate viral RNA + and proteins, with the structural Pr55Gag polyprotein being relevant for recognizing viral RNA + and recruiting a complex to stable MTs to travel to the plasma membrane; however, under these conditions, Pr55Gag is degraded, limiting virus assembly, budding and egress. Similarly, the MT-associated HDAC6 enzyme deacetylates stable MTs, impeding Pr55Gag cell-surface localization. The absence of Nef or the loss of Nef function allows these events by stabilizing HDAC6 and enabling its antiviral activities [57, 93]. B In contrast, TARDBP silencing (low levels of the cellular protein) that results in a decrease of the HDAC6 protein, or the chemical inhibition of HDAC6 or its degradation by the HIV-1 Nef protein (i.e., by acidic/endosomal-lysosomal pathway) favors the stabilization of the Pr55Gag and Vif proteins, together with the acetylation of MTs, thereby promoting the trafficking of the HIV-1 Pr55Gag MT-dependent cellular machinery to the cell surface, where it assembles and buds to form viral particles that incorporate Vif (red dots; which are not shown in virions on the (A) panel-virus scheme)) to ensure the infectivity of nascent HIV-1. HIV-1 Nef could therefore hijack the TARDBP/HDAC6 axis. Designs and templates were created with BioRender and licensed were obtained for publication
